Lrp6 (MGI:MGI:1298218)
Organism: Mus musculus
Type: Gene Ontology causal activity model

Annotated activities:
- Lrp6 has Wnt-protein binding; input Wnt3a [PMID 18606138]
- Lrp6 has apolipoprotein binding; input Apob [PMID 18948618]
- Lrp6 has low-density lipoprotein particle receptor activity [PMID 16263759]
- Lrp6 acts causally upstream of or within neural tube closure [MGI:MGI:61254, PMID 10545599, PMID 15469977, PMID 19653321, PMID 19795512]
- Lrp6 acts causally upstream of or within negative regulation of Wnt signaling pathway, planar cell polarity pathway [PMID 19056682]
- Lrp6 acts causally upstream of or within embryonic forelimb morphogenesis (results in morphogenesis of radius-ulna pre-cartilage condensation) [PMID 15880584]
- Lrp6 acts causally upstream of or within Wnt signaling pathway (part of somitogenesis; occurs in tail somite) [PMID 15469977]
- Lrp6 acts causally upstream of or within dopaminergic neuron differentiation (occurs in midbrain; results in acquisition of features of dopaminergic neuron) [PMID 19795519]
- Lrp6 acts causally upstream of or within positive regulation of bone resorption [PMID 18505367]
- Lrp6 acts causally upstream of or within anterior/posterior pattern specification (occurs in primitive streak) [PMID 15142971]
- Lrp6 acts causally upstream of or within cerebral cortex cell migration (occurs in cerebral cortex) [PMID 16920270]
- Lrp6 acts causally upstream of or within cerebellum morphogenesis [PMID 11029008]
- Lrp6 acts causally upstream of or within Wnt signaling pathway (part of forebrain neuroblast division; occurs in cerebral cortex) [PMID 16920270]
- Lrp6 acts causally upstream of or within heart looping [PMID 19795512]
- Lrp6 acts causally upstream of or within receptor-mediated endocytosis involved in cholesterol transport (occurs in spleen; occurs in B cell) [PMID 18948618]
- Lrp6 acts causally upstream of or within negative regulation of fat cell differentiation [PMID 17888405]
- Lrp6 acts causally upstream of or within embryonic digit morphogenesis [PMID 15142971, PMID 19795512]
- Lrp6 acts causally upstream of or within positive regulation of apoptotic process (occurs in frontal process ectoderm) [PMID 19700620]
- Lrp6 acts causally upstream of or within canonical Wnt signaling pathway (part of cardiac neural crest cell differentiation involved in heart development (part of cell differentiation (part of heart development; results in acquisition of features of migratory cardiac neural crest cell); occurs in 3rd arch mesenchyme from neural crest); occurs in 3rd branchial arch mesenchyme derived from neural crest) [PMID 19705442]
- Lrp6 acts causally upstream of or within cerebral cortex development (results in development of cerebral cortex) [PMID 16920270]
- Lrp6 acts in canonical Wnt signaling pathway (occurs in fronto-nasal process) [PMID 19700620]
- Lrp6 acts causally upstream of or within axis elongation involved in somitogenesis [PMID 11029008]
- Lrp6 acts causally upstream of or within negative regulation of epithelial cell proliferation (occurs in medial-nasal process ectoderm) [PMID 19700620]
- Lrp6 acts causally upstream of or within embryonic hindlimb morphogenesis (results in morphogenesis of hindlimb bud) [PMID 19653321]
- Lrp6 acts causally upstream of or within anterior/posterior pattern specification (occurs in tail) [PMID 19795512]
- Lrp6 acts causally upstream of or within external genitalia morphogenesis (results in morphogenesis of female reproductive system) [PMID 19653321]
- Lrp6 acts causally upstream of or within embryonic hindlimb morphogenesis (results in morphogenesis of tibia-fibula pre-cartilage condensation) [PMID 15880584]
- Lrp6 acts causally upstream of or within skeletal system morphogenesis [PMID 15469977]
- Lrp6 acts causally upstream of or within embryonic hindlimb morphogenesis (results in morphogenesis of foot) [PMID 15880584]
- Lrp6 acts causally upstream of or within embryonic limb morphogenesis [PMID 20359476]
- Lrp6 acts causally upstream of or within post-anal tail morphogenesis (results in morphogenesis of tail) [PMID 19653321, PMID 19795512]
- Lrp6 acts causally upstream of or within convergent extension [PMID 19795512]
- Lrp6 acts causally upstream of or within mammary placode formation (results in formation of anatomical entity mammary gland) [PMID 19503830]
- Lrp6 acts causally upstream of or within axis elongation [PMID 19795512]
- Lrp6 acts causally upstream of or within forebrain generation of neurons [PMID 14715945]
- Lrp6 acts causally upstream of or within odontogenesis of dentin-containing tooth [MGI:MGI:61211, MGI:MGI:61254, PMID 5893447, PMID 591875]
- Lrp6 acts causally upstream of or within primitive streak formation [PMID 19795512]
- Lrp6 acts causally upstream of or within negative regulation of epithelial cell proliferation (occurs in frontal process ectoderm) [PMID 19700620]
- Lrp6 acts causally upstream of or within mammary gland duct morphogenesis [PMID 19503830]
- Lrp6 acts causally upstream of or within dorsal/ventral axis specification [PMID 18985738]
- Lrp6 acts causally upstream of or within positive regulation of mesenchymal cell proliferation (occurs in latero-nasal process mesenchyme) [PMID 19700620]
- Lrp6 acts causally upstream of or within negative regulation of non-canonical Wnt signaling pathway [PMID 19056682]
- Lrp6 acts causally upstream of or within cell migration involved in gastrulation (occurs in primitive streak; results in movement of mesodermal cell) [PMID 15142971]
- Lrp6 acts causally upstream of or within embryonic pattern specification (occurs in forelimb) [PMID 19653321]
- Lrp6 acts causally upstream of or within bone morphogenesis [MGI:MGI:61254]
- Lrp6 acts causally upstream of or within face morphogenesis [PMID 19653321, PMID 19700620]
- Lrp6 acts causally upstream of or within external genitalia morphogenesis (results in morphogenesis of male reproductive system) [PMID 19653321]
- Lrp6 acts causally upstream of or within positive regulation of ossification [PMID 15469977]
- Lrp6 acts causally upstream of or within midbrain-hindbrain boundary development (results in development of future brain) [PMID 11029008]
- Lrp6 acts causally upstream of or within roof of mouth development (results in development of secondary palate) [PMID 19653321]
- Lrp6 acts causally upstream of or within embryonic camera-type eye morphogenesis [PMID 18985738, PMID 19653321]
- Lrp6 acts causally upstream of or within thalamus development (results in development of thalamus) [PMID 15342729]
- Lrp6 acts causally upstream of or within pericardium morphogenesis [PMID 19795512]
- Lrp6 acts causally upstream of or within trachea cartilage morphogenesis [PMID 18256198]
- Lrp6 acts causally upstream of or within somitogenesis [PMID 19795512]
- Lrp6 acts causally upstream of or within regulation of cell population proliferation (occurs in lower jaw molar dental lamina) [PMID 591875]
- Lrp6 acts causally upstream of or within positive regulation of apoptotic process (occurs in latero-nasal process ectoderm) [PMID 19700620]
- Lrp6 acts causally upstream of or within positive regulation of apoptotic process (occurs in medial-nasal process ectoderm) [PMID 19700620]
- Lrp6 acts causally upstream of or within canonical Wnt signaling pathway [GO_REF:0000008, PMID 16263759]
- Lrp6 acts causally upstream of or within anterior/posterior pattern specification [PMID 16126904]
- Lrp6 acts in canonical Wnt signaling pathway (occurs in trunk paraxial mesenchyme) [PMID 19795512]
- Lrp6 acts causally upstream of or within generation of neurons [PMID 15342729]
- Lrp6 acts in canonical Wnt signaling pathway (occurs in fibroblast) [PMID 15469977, PMID 16126904]
- Lrp6 acts causally upstream of or within roof of mouth development (results in development of palatal shelf) [PMID 19700620]
- Lrp6 acts causally upstream of or within gastrulation with mouth forming second [PMID 15142971]
- Lrp6 acts causally upstream of or within neural tube development (results in development of neural tube) [PMID 19795512]
- Lrp6 acts causally upstream of or within midbrain development (results in development of midbrain) [PMID 11029008]
- Lrp6 acts causally upstream of or within positive regulation of mesenchymal cell proliferation (occurs in medial-nasal process mesenchyme) [PMID 19700620]
- Lrp6 acts causally upstream of or within retina morphogenesis in camera-type eye [PMID 18985738]
- Lrp6 acts causally upstream of or within regulation of cell development [PMID 19795519]
- Lrp6 acts causally upstream of or within morphogenesis of an epithelium [MGI:MGI:61211]
- Lrp6 acts in canonical Wnt signaling pathway [PMID 11029008, PMID 15064719, PMID 15143170, PMID 18256198, PMID 18505367, PMID 19910923]
- Lrp6 acts causally upstream of or within forebrain radial glial cell differentiation (occurs in forebrain; results in acquisition of features of radial glial cell) [PMID 14715945]
- Lrp6 acts causally upstream of or within bone remodeling [PMID 15537447]
- Lrp6 acts causally upstream of or within forebrain development (results in development of future forebrain) [PMID 15384171]
- Lrp6 acts causally upstream of or within limb morphogenesis [PMID 15469977, PMID 15537447]
- Lrp6 acts causally upstream of or within embryonic retina morphogenesis in camera-type eye [PMID 19653321]
- Lrp6 acts causally upstream of or within branching involved in mammary gland duct morphogenesis [PMID 19503830]
- Lrp6 acts causally upstream of or within embryonic forelimb morphogenesis (results in morphogenesis of forelimb) [PMID 11029008, PMID 18256198]
- Lrp6 acts causally upstream of or within embryonic hindlimb morphogenesis (results in morphogenesis of hindlimb) [PMID 18256198]
- Lrp6 acts causally upstream of or within canonical Wnt signaling pathway (part of positive regulation of cell population proliferation; occurs in outflow tract) [PMID 19705442]
- Lrp6 acts causally upstream of or within response to folic acid [PMID 17050573]
- Lrp6 acts causally upstream of or within Wnt signaling pathway (part of forebrain neuroblast division; occurs in dentate gyrus) [PMID 14715945]
- Lrp6 acts causally upstream of or within negative regulation of epithelial cell proliferation (occurs in latero-nasal process ectoderm) [PMID 19700620]
- Lrp6 acts causally upstream of or within midbrain-hindbrain boundary development (results in development of brain) [PMID 19795512]
- Lrp6 acts causally upstream of or within embryonic pattern specification (occurs in hindlimb) [PMID 19653321]
- Lrp6 acts causally upstream of or within formation of radial glial scaffolds (occurs in forebrain) [PMID 14715945]
- Lrp6 acts causally upstream of or within embryonic forelimb morphogenesis (results in morphogenesis of hand) [PMID 15880584]
- Lrp6 acts causally upstream of or within embryonic forelimb morphogenesis (results in morphogenesis of forelimb bud) [PMID 19653321]
- Lrp6 has protein binding; input Cdh2 [PMID 19075000]
- Lrp6 has protein binding; input Dkk1 [PMID 16126904]
- Lrp6 has protein binding; input Macf1 [PMID 16815997]
- Lrp6 has protein binding; input Mesd [PMID 18505367]
- Lrp6 has protein binding; input Wnt1 [PMID 16126904]
- Lrp6 has protein binding [PMID 18948618]
- Lrp6 has protein binding; input Wnt5a [PMID 19056682]
Other statements:
- Lrp6 (located in early endosome (part of B cell)) [PMID 18948618]
- Lrp6 (located in membrane) [PMID 16126904]
- Lrp6 (located in plasma membrane (part of B cell)) [PMID 18948618]
- Lrp6 (located in plasma membrane) [PMID 16263759]
- Lrp6 (located in plasma membrane) [PMID 18505367]